nucleoside-diphosphate kinase
Rhea reaction RHEA:18113 (part 2 of 3)

- Eremothecium gossypii (strain ATCC 10895 / CBS 109.51 / FGSC 9923 / NRRL Y-1056) (Yeast) (Ashbya gossypii): NDK1, Nucleoside diphosphate kinase (Q75DD1)
- Erwinia tasmaniensis (strain DSM 17950 / CFBP 7177 / CIP 109463 / NCPPB 4357 / Et1/99): ndk, Nucleoside diphosphate kinase (B2VE97; by sequence model)
- Erythrobacter litoralis (strain HTCC2594): ndk, Nucleoside diphosphate kinase (Q2N8X7; by sequence model)
- Escherichia coli (strain 55989 / EAEC): ndk, Nucleoside diphosphate kinase (B7LDB0; by sequence model)
- Escherichia coli (strain ATCC 8739 / DSM 1576 / NBRC 3972 / NCIMB 8545 / WDCM 00012 / Crooks): ndk, Nucleoside diphosphate kinase (B1IWE3; by sequence model)
- Escherichia coli (strain K12 / DH10B): ndk, Nucleoside diphosphate kinase (B1XAZ3; by sequence model)
- Escherichia coli (strain K12 / MC4100 / BW2952): ndk, Nucleoside diphosphate kinase (C4ZX93; by sequence model)
- Escherichia coli (strain SE11): ndk, Nucleoside diphosphate kinase (B6I590; by sequence model)
- Escherichia coli (strain SMS-3-5 / SECEC): ndk, Nucleoside diphosphate kinase (B1LNH3; by sequence model)
- Escherichia coli (strain UTI89 / UPEC): ndk, Nucleoside diphosphate kinase (Q1R8L4; by sequence model)
- Escherichia coli O127:H6 (strain E2348/69 / EPEC): ndk, Nucleoside diphosphate kinase (B7UGW4; by sequence model)
- Escherichia coli O139:H28 (strain E24377A / ETEC): ndk, Nucleoside diphosphate kinase (A7ZPW1; by sequence model)
- Escherichia coli O157:H7: ndk, Nucleoside diphosphate kinase (P0A764; by sequence model)
- Escherichia coli O157:H7 (strain EC4115 / EHEC): ndk, Nucleoside diphosphate kinase (B5Z0Y7; by sequence model)
- Escherichia coli O17:K52:H18 (strain UMN026 / ExPEC): ndk, Nucleoside diphosphate kinase (B7N6A6; by sequence model)
- Escherichia coli O1:K1 / APEC: ndk, Nucleoside diphosphate kinase (A1AE56; by sequence model)
- Escherichia coli O45:K1 (strain S88 / ExPEC): ndk, Nucleoside diphosphate kinase (B7MI03; by sequence model)
- Escherichia coli O6:H1 (strain CFT073 / ATCC 700928 / UPEC): ndk, Nucleoside diphosphate kinase (Q8FF53; by sequence model)
- Escherichia coli O6:K15:H31 (strain 536 / UPEC): ndk, Nucleoside diphosphate kinase (Q0TEW7; by sequence model)
- Escherichia coli O7:K1 (strain IAI39 / ExPEC): ndk, Nucleoside diphosphate kinase (B7NRG8; by sequence model)
- Escherichia coli O8 (strain IAI1): ndk, Nucleoside diphosphate kinase (B7M7M2; by sequence model)
- Escherichia coli O81 (strain ED1a): ndk, Nucleoside diphosphate kinase (B7MYF2; by sequence model)
- Escherichia coli O9:H4 (strain HS): ndk, Nucleoside diphosphate kinase (A8A324; by sequence model)
- Escherichia fergusonii (strain ATCC 35469 / DSM 13698 / CCUG 18766 / IAM 14443 / JCM 21226 / LMG 7866 / NBRC 102419 / NCTC 12128 / CDC 0568-73): ndk, Nucleoside diphosphate kinase (B7LKC0; by sequence model)
- Exiguobacterium artemiae (strain DSM 17290 / CCUG 55495 / CIP 109462 / JCM 13490 / 255-15) (Exiguobacterium sibiricum): ndk, Nucleoside diphosphate kinase (B1YI22; by sequence model)
- Exiguobacterium sp. (strain ATCC BAA-1283 / AT1b): ndk, Nucleoside diphosphate kinase (C4L6N1; by sequence model)
- Fervidobacterium nodosum (strain ATCC 35602 / DSM 5306 / Rt17-B1): ndk, Nucleoside diphosphate kinase (A7HJ26; by sequence model)
- Flaveria bidentis (Coastal plain yellowtops) (Ethulia bidentis): Nucleoside diphosphate kinase A (P47919); Nucleoside diphosphate kinase B (P47920)
- Flavobacterium johnsoniae (strain ATCC 17061 / DSM 2064 / JCM 8514 / BCRC 14874 / CCUG 350202 / NBRC 14942 / NCIMB 11054 / UW101) (Cytophaga johnsonae): ndk, Nucleoside diphosphate kinase (A5F9Z6; by sequence model)
- Flavobacterium psychrophilum (strain ATCC 49511 / DSM 21280 / CIP 103535 / JIP02/86): ndk, Nucleoside diphosphate kinase (A6GZG2; by sequence model)
- Francisella philomiragia subsp. philomiragia (strain ATCC 25017 / CCUG 19701 / FSC 153 / O#319-036): ndk, Nucleoside diphosphate kinase (B0U0L6; by sequence model)
- Francisella tularensis subsp. holarctica (strain FTNF002-00 / FTA): ndk, Nucleoside diphosphate kinase (A7ND07; by sequence model)
- Francisella tularensis subsp. holarctica (strain LVS): ndk, Nucleoside diphosphate kinase (Q2A2S1; by sequence model)
- Francisella tularensis subsp. holarctica (strain OSU18): ndk, Nucleoside diphosphate kinase (Q0BLA4; by sequence model)
- Francisella tularensis subsp. mediasiatica (strain FSC147): ndk, Nucleoside diphosphate kinase (B2SFK0; by sequence model)
- Francisella tularensis subsp. novicida (strain ATCC 15482 / CCUG 33449 / U112): ndk, Nucleoside diphosphate kinase (A0Q4L4; by sequence model)
- Francisella tularensis subsp. tularensis (strain FSC 198): ndk, Nucleoside diphosphate kinase (Q14J74; by sequence model)
- Francisella tularensis subsp. tularensis (strain SCHU S4 / Schu 4): ndk, Nucleoside diphosphate kinase (Q5NHS2; by sequence model)
- Francisella tularensis subsp. tularensis (strain WY96-3418): ndk, Nucleoside diphosphate kinase (A4IZP2; by sequence model)
- Frankia alni (strain DSM 45986 / CECT 9034 / ACN14a): ndk, Nucleoside diphosphate kinase (Q0RPG8; by sequence model)
- Frankia casuarinae (strain DSM 45818 / CECT 9043 / HFP020203 / CcI3): ndk, Nucleoside diphosphate kinase (Q2JDQ4; by sequence model)
- Gallus gallus (Chicken): Nucleoside diphosphate kinase (O57535); AK1, Adenylate kinase isoenzyme 1 (P05081; by similarity); CMPK, UMP-CMP kinase (Q5ZKE7; by sequence model)
- Geobacillus kaustophilus (strain HTA426): ndk, Nucleoside diphosphate kinase (Q5KXU2; by sequence model)
- Geobacter metallireducens (strain ATCC 53774 / DSM 7210 / GS-15): ndk, Nucleoside diphosphate kinase (Q39S70; by sequence model)
- Geobacter sp. (strain M21): ndk, Nucleoside diphosphate kinase (C6E0H6; by sequence model)
- Geobacter sulfurreducens (strain ATCC 51573 / DSM 12127 / PCA): ndk, Nucleoside diphosphate kinase (Q74E54; by sequence model)
- Geotalea daltonii (strain DSM 22248 / JCM 15807 / FRC-32) (Geobacter daltonii): ndk, Nucleoside diphosphate kinase (B9M699; by sequence model)
- Geotalea uraniireducens (strain Rf4) (Geobacter uraniireducens): ndk, Nucleoside diphosphate kinase (A5GEC1; by sequence model)
- Ginglymostoma cirratum (Nurse shark) (Squalus cirratus): Nucleoside diphosphate kinase (P27950)
- Glaesserella parasuis serovar 5 (strain SH0165) (Haemophilus parasuis): ndk, Nucleoside diphosphate kinase (B8F3E4; by sequence model)
- Gloeobacter violaceus (strain ATCC 29082 / PCC 7421): ndk, Nucleoside diphosphate kinase (Q7NMQ5; by sequence model)
- Gluconacetobacter diazotrophicus (strain ATCC 49037 / DSM 5601 / CCUG 37298 / CIP 103539 / LMG 7603 / PAl5): ndk, Nucleoside diphosphate kinase (A9HJV3; by sequence model)
- Gluconobacter oxydans (strain 621H) (Gluconobacter suboxydans): ndk, Nucleoside diphosphate kinase (Q5FPN1; by sequence model)
- Glycine max (Soybean) (Glycine hispida): Nucleoside diphosphate kinase 1 (Q39839)
- Granulibacter bethesdensis (strain ATCC BAA-1260 / CGDNIH1): ndk, Nucleoside diphosphate kinase (Q0BQG5; by sequence model)
- Haemophilus ducreyi (strain 35000HP / ATCC 700724): ndk, Nucleoside diphosphate kinase (Q7VMD0; by sequence model)
- Haemophilus influenzae (strain 86-028NP): ndk, Nucleoside diphosphate kinase (Q4QM32; by sequence model)
- Haemophilus influenzae (strain ATCC 51907 / DSM 11121 / KW20 / Rd): ndk, Nucleoside diphosphate kinase (P43802; by sequence model)
- Haemophilus influenzae (strain PittEE): ndk, Nucleoside diphosphate kinase (A5UDJ8; by sequence model)
- Haemophilus influenzae (strain PittGG): ndk, Nucleoside diphosphate kinase (A5UI22; by sequence model)
- Hahella chejuensis (strain KCTC 2396): ndk, Nucleoside diphosphate kinase (Q2SDW0; by sequence model)
- Halalkalibacterium halodurans (strain ATCC BAA-125 / DSM 18197 / FERM 7344 / JCM 9153 / C-125) (Bacillus halodurans): ndk, Nucleoside diphosphate kinase (Q9KCB9; by sequence model)
- Haloarcula marismortui (strain ATCC 43049 / DSM 3752 / JCM 8966 / VKM B-1809) (Halobacterium marismortui): ndk, Nucleoside diphosphate kinase (Q5V5M1; by sequence model)
- Halobacterium salinarum (strain ATCC 29341 / DSM 671 / R1): ndk, Nucleoside diphosphate kinase (B0R502; by sequence model)
- Halobacterium salinarum (strain ATCC 700922 / JCM 11081 / NRC-1) (Halobacterium halobium): ndk, Nucleoside diphosphate kinase (P61136; by sequence model)
- Haloquadratum walsbyi (strain DSM 16790 / HBSQ001): ndk, Nucleoside diphosphate kinase (Q18GB1; by sequence model)
- Halorhodospira halophila (strain DSM 244 / SL1) (Ectothiorhodospira halophila (strain DSM 244 / SL1)): ndk, Nucleoside diphosphate kinase (A1WXZ4; by sequence model)
- Halorubrum lacusprofundi (strain ATCC 49239 / DSM 5036 / JCM 8891 / ACAM 34): ndk, Nucleoside diphosphate kinase (B9LPY5; by sequence model)
- Hamiltonella defensa subsp. Acyrthosiphon pisum (strain 5AT): ndk, Nucleoside diphosphate kinase (C4K4I4; by sequence model)
- Helianthus annuus (Common sunflower): Nucleoside diphosphate kinase (Q96559)
- Helicobacter acinonychis (strain Sheeba): ndk, Nucleoside diphosphate kinase (Q17YQ6; by sequence model)
- Helicobacter hepaticus (strain ATCC 51449 / 3B1): ndk, Nucleoside diphosphate kinase (Q7VIC9; by sequence model)
- Helicobacter pylori (strain ATCC 700392 / 26695) (Campylobacter pylori): ndk, Nucleoside diphosphate kinase (P56075; by sequence model)
- Helicobacter pylori (strain DSM 105292 / G27): ndk, Nucleoside diphosphate kinase (B5Z9W9; by sequence model)
- Helicobacter pylori (strain HPAG1): ndk, Nucleoside diphosphate kinase (Q1CUW3; by sequence model)
- Helicobacter pylori (strain J99 / ATCC 700824) (Campylobacter pylori J99): ndk, Nucleoside diphosphate kinase (Q9ZMN4; by sequence model)
- Helicobacter pylori (strain P12): ndk, Nucleoside diphosphate kinase (B6JKD1; by sequence model)
- Helicobacter pylori (strain Shi470): ndk, Nucleoside diphosphate kinase (B2US28; by sequence model)
- Heliobacterium modesticaldum (strain ATCC 51547 / Ice1): ndk, Nucleoside diphosphate kinase (B0TBN6; by sequence model)
- Herminiimonas arsenicoxydans: ndk, Nucleoside diphosphate kinase (A4G4J8; by sequence model)
- Herpetosiphon aurantiacus (strain ATCC 23779 / DSM 785 / 114-95): ndk, Nucleoside diphosphate kinase (A9AXD6; by sequence model)
- Histophilus somni (strain 129Pt) (Haemophilus somnus): ndk, Nucleoside diphosphate kinase (Q0I2G6; by sequence model)
- Histophilus somni (strain 2336) (Haemophilus somnus): ndk, Nucleoside diphosphate kinase (B0USF1; by sequence model)
- Hydrogenovibrio crunogenus (strain DSM 25203 / XCL-2) (Thiomicrospira crunogena): ndk, Nucleoside diphosphate kinase (Q31I08; by sequence model)
- Hyperthermus butylicus (strain DSM 5456 / JCM 9403 / PLM1-5): ndk, Nucleoside diphosphate kinase (A2BK98; by sequence model)
- Hyphomonas neptunium (strain ATCC 15444): ndk, Nucleoside diphosphate kinase (Q0BZX9; by sequence model)
- Idiomarina loihiensis (strain ATCC BAA-735 / DSM 15497 / L2-TR): ndk, Nucleoside diphosphate kinase (Q5QYB9; by sequence model)
- Ignicoccus hospitalis (strain KIN4/I / DSM 18386 / JCM 14125): ndk, Nucleoside diphosphate kinase (A8AAF5; by sequence model)
- Jannaschia sp. (strain CCS1): ndk, Nucleoside diphosphate kinase (Q28RC3; by sequence model)
- Janthinobacterium sp. (strain Marseille) (Minibacterium massiliensis): ndk, Nucleoside diphosphate kinase (A6SZX4; by sequence model)
- Klebsiella pneumoniae subsp. pneumoniae (strain ATCC 700721 / MGH 78578): ndk, Nucleoside diphosphate kinase (A6TCD7; by sequence model)
- Klebsiella variicola (strain 342) (Klebsiella pneumoniae): ndk, Nucleoside diphosphate kinase (B5XNL1; by sequence model)
- Koribacter versatilis (strain Ellin345): ndk, Nucleoside diphosphate kinase (Q1IJS7; by sequence model)
- Kosmotoga olearia (strain ATCC BAA-1733 / DSM 21960 / TBF 19.5.1): ndk, Nucleoside diphosphate kinase (C5CGM3; by sequence model)
- Laribacter hongkongensis (strain HLHK9): ndk, Nucleoside diphosphate kinase (C1DD40; by sequence model)
- Lawsonia intracellularis (strain PHE/MN1-00): ndk, Nucleoside diphosphate kinase (Q1MPA2; by sequence model)
- Legionella pneumophila (strain Corby): ndk, Nucleoside diphosphate kinase (A5IC43; by sequence model)
- Legionella pneumophila (strain Lens): ndk, Nucleoside diphosphate kinase (Q5WWH5; by sequence model)
- Legionella pneumophila (strain Paris): ndk, Nucleoside diphosphate kinase (Q5X515; by sequence model)
- Legionella pneumophila subsp. pneumophila (strain Philadelphia 1 / ATCC 33152 / DSM 7513): ndk, Nucleoside diphosphate kinase (Q5ZV92; by sequence model)
- Leptospira biflexa serovar Patoc (strain Patoc 1 / ATCC 23582 / Paris): ndk, Nucleoside diphosphate kinase (B0SJT4; by sequence model)
- Leptospira biflexa serovar Patoc (strain Patoc 1 / Ames): ndk, Nucleoside diphosphate kinase (B0S9J3; by sequence model)
- Leptospira borgpetersenii serovar Hardjo-bovis (strain JB197): ndk, Nucleoside diphosphate kinase (Q04P86; by sequence model)
- Leptospira borgpetersenii serovar Hardjo-bovis (strain L550): ndk, Nucleoside diphosphate kinase (Q056E8; by sequence model)
- Leptospira interrogans serogroup Icterohaemorrhagiae serovar Lai (strain 56601): ndk, Nucleoside diphosphate kinase (Q8EYP5; by sequence model)
- Leptospira interrogans serogroup Icterohaemorrhagiae serovar copenhageni (strain Fiocruz L1-130): ndk, Nucleoside diphosphate kinase (Q72M65; by sequence model)
- Leptothrix cholodnii (strain ATCC 51168 / LMG 8142 / SP-6) (Leptothrix discophora (strain SP-6)): ndk, Nucleoside diphosphate kinase (B1XXL7; by sequence model)
- Listeria innocua serovar 6a (strain ATCC BAA-680 / CLIP 11262): ndk, Nucleoside diphosphate kinase (Q92A79; by sequence model)
- Listeria monocytogenes serotype 4a (strain HCC23): ndk, Nucleoside diphosphate kinase (B8DBZ7; by sequence model)
- Listeria monocytogenes serotype 4b (strain CLIP80459): ndk, Nucleoside diphosphate kinase (C1KWM9; by sequence model)
- Listeria monocytogenes serotype 4b (strain F2365): ndk, Nucleoside diphosphate kinase (Q71Y86; by sequence model)
- Listeria monocytogenes serovar 1/2a (strain ATCC BAA-679 / EGD-e): ndk, Nucleoside diphosphate kinase (Q8Y5X4; by sequence model)
- Listeria welshimeri serovar 6b (strain ATCC 35897 / DSM 20650 / CCUG 15529 / CIP 8149 / NCTC 11857 / SLCC 5334 / V8): ndk, Nucleoside diphosphate kinase (A0AK41; by sequence model)
- Macaca fascicularis (Crab-eating macaque) (Cynomolgus monkey): AK8, Adenylate kinase 8 (Q4R3W4; by similarity); AK7, Adenylate kinase 7 (Q95JP6; by similarity)
- Macrococcoides caseolyticum (strain JCSC5402) (Macrococcus caseolyticus): ndk, Nucleoside diphosphate kinase (B9E6K9; by sequence model)
- Macruronus magellanicus (Patagonian grenadier) (Macruronus novaezelandiae magellanicus): nme2, Nucleoside diphosphate kinase B (P85292; physiological direction left-to-right; by similarity)
- Macruronus novaezelandiae (Blue grenadier) (Macruronus novaezelandiae novaezelandiae): nme2, Nucleoside diphosphate kinase B (P85291; physiological direction left-to-right; by similarity)
- Mannheimia succiniciproducens (strain KCTC 0769BP / MBEL55E): ndk, Nucleoside diphosphate kinase (Q65UT5; by sequence model)
- Maricaulis maris (strain MCS10) (Caulobacter maris): ndk, Nucleoside diphosphate kinase (Q0AQB0; by sequence model)
- Marinobacter nauticus (strain ATCC 700491 / DSM 11845 / VT8) (Marinobacter aquaeolei): ndk, Nucleoside diphosphate kinase (A1TZP6; by sequence model)
- Marinomonas sp. (strain MWYL1): ndk, Nucleoside diphosphate kinase (A6VV02; by sequence model)
- Merluccius australis australis (Austral hake): nme2, Nucleoside diphosphate kinase B (P85288; physiological direction left-to-right; by similarity)
- Merluccius bilinearis (Silver hake): nme2, Nucleoside diphosphate kinase B (P85290; physiological direction left-to-right; by similarity)
- Merluccius capensis (Shallow-water Cape hake) (Gadus merluccius): nme2, Nucleoside diphosphate kinase B (P85281; physiological direction left-to-right; by similarity)
- Merluccius gayi (South Pacific hake) (Merluccius gayi peruanus): nme2, Nucleoside diphosphate kinase B (P85286; physiological direction left-to-right; by similarity)
- Merluccius hubbsi (Argentine hake) (Merluccius gayi hubbsi): nme2, Nucleoside diphosphate kinase B (P85285; physiological direction left-to-right; by similarity)
- Merluccius merluccius (European hake): nme2, Nucleoside diphosphate kinase B (P85280; physiological direction left-to-right; by similarity)
- Merluccius paradoxus (Deep-water Cape hake) (Merluccius capensis paradoxus): nme2, Nucleoside diphosphate kinase B (P85284; physiological direction left-to-right; by similarity)
- Merluccius polli (Benguela hake) (Merluccius cadenati): nme2, Nucleoside diphosphate kinase B (P85283; physiological direction left-to-right; by similarity)
- Merluccius polylepis (Southern hake) (Merluccius australis polylepis): nme2, Nucleoside diphosphate kinase B (P85287; physiological direction left-to-right; by similarity)
- Merluccius productus (North Pacific hake) (Merlangus productus): nme2, Nucleoside diphosphate kinase B (P85289; physiological direction left-to-right; by similarity)
- Merluccius senegalensis (Senegalese hake) (Merluccius merluccius senegalensis): nme2, Nucleoside diphosphate kinase B (P85282; physiological direction left-to-right; by similarity)
- Mesembryanthemum crystallinum (Common ice plant) (Cryophytum crystallinum): NDKP1, Nucleoside diphosphate kinase 1 (O81372)
- Mesocricetus auratus (Golden hamster): Ak1, Adenylate kinase isoenzyme 1 (P86195; by similarity)
- Mesorhizobium japonicum (strain LMG 29417 / CECT 9101 / MAFF 303099) (Mesorhizobium loti (strain MAFF 303099)): ndk, Nucleoside diphosphate kinase (Q984N8; by sequence model)
- Metallosphaera sedula (strain ATCC 51363 / DSM 5348 / JCM 9185 / NBRC 15509 / TH2): ndk, Nucleoside diphosphate kinase (A4YCQ4; by sequence model)
- Methanobrevibacter smithii (strain ATCC 35061 / DSM 861 / OCM 144 / PS): ndk, Nucleoside diphosphate kinase (A5UJN0; by sequence model)
- Methanocaldococcus jannaschii (strain ATCC 43067 / DSM 2661 / JAL-1 / JCM 10045 / NBRC 100440) (Methanococcus jannaschii): ndk, Nucleoside diphosphate kinase (Q58661; by sequence model)
- Methanocella arvoryzae (strain DSM 22066 / NBRC 105507 / MRE50): ndk, Nucleoside diphosphate kinase (Q0W8X1; by sequence model)
- Methanococcoides burtonii (strain DSM 6242 / NBRC 107633 / OCM 468 / ACE-M): ndk, Nucleoside diphosphate kinase (Q12Z94; by sequence model)
- Methanococcus maripaludis (strain DSM 14266 / JCM 13030 / NBRC 101832 / S2 / LL): ndk, Nucleoside diphosphate kinase (Q6M0I7; by sequence model)
- Methanocorpusculum labreanum (strain ATCC 43576 / DSM 4855 / Z): ndk, Nucleoside diphosphate kinase (A2STK8; by sequence model)
- Methanoculleus marisnigri (strain ATCC 35101 / DSM 1498 / JR1): ndk, Nucleoside diphosphate kinase (A3CTF1; by sequence model)
- Methanopyrus kandleri (strain AV19 / DSM 6324 / JCM 9639 / NBRC 100938): ndk, Nucleoside diphosphate kinase (Q8TV10; by sequence model)
- Methanoregula boonei (strain DSM 21154 / JCM 14090 / 6A8): ndk, Nucleoside diphosphate kinase (A7I644; by sequence model)
- Methanosarcina acetivorans (strain ATCC 35395 / DSM 2834 / JCM 12185 / C2A): ndk, Nucleoside diphosphate kinase (Q8TQL6; by sequence model)
- Methanosarcina barkeri (strain Fusaro / DSM 804): ndk, Nucleoside diphosphate kinase (Q466D4; by sequence model)
- Methanosarcina mazei (strain ATCC BAA-159 / DSM 3647 / Goe1 / Go1 / JCM 11833 / OCM 88) (Methanosarcina frisia): ndk, Nucleoside diphosphate kinase (Q8PU77; by sequence model)
- Methanosphaera stadtmanae (strain ATCC 43021 / DSM 3091 / JCM 11832 / MCB-3): ndk, Nucleoside diphosphate kinase (Q2NGM5; by sequence model)
- Methanosphaerula palustris (strain ATCC BAA-1556 / DSM 19958 / E1-9c): ndk, Nucleoside diphosphate kinase (B8GKL6; by sequence model)
- Methanospirillum hungatei JF-1 (strain ATCC 27890 / DSM 864 / NBRC 100397 / JF-1): ndk, Nucleoside diphosphate kinase (Q2FRE6; by sequence model)
- Methanothermobacter thermautotrophicus (strain ATCC 29096 / DSM 1053 / JCM 10044 / NBRC 100330 / Delta H) (Methanobacterium thermoautotrophicum): ndk, Nucleoside diphosphate kinase (O26358; by sequence model)
- Methylibium petroleiphilum (strain ATCC BAA-1232 / LMG 22953 / PM1): ndk, Nucleoside diphosphate kinase (A2SHB9; by sequence model)
- Methylobacillus flagellatus (strain ATCC 51484 / DSM 6875 / VKM B-1610 / KT): ndk, Nucleoside diphosphate kinase (Q1H0U5; by sequence model)
- Methylobacterium nodulans (strain LMG 21967 / CNCM I-2342 / ORS 2060): ndk, Nucleoside diphosphate kinase (B8IH88; by sequence model)
- Methylobacterium radiotolerans (strain ATCC 27329 / DSM 1819 / JCM 2831 / NBRC 15690 / NCIMB 10815 / 0-1): ndk, Nucleoside diphosphate kinase (B1LUB9; by sequence model)
- Methylobacterium sp. (strain 4-46): ndk, Nucleoside diphosphate kinase (B0UIS8; by sequence model)
- Methylocella silvestris (strain DSM 15510 / CIP 108128 / LMG 27833 / NCIMB 13906 / BL2): ndk, Nucleoside diphosphate kinase (B8EJZ0; by sequence model)
- Methylococcus capsulatus (strain ATCC 33009 / NCIMB 11132 / Bath): ndk, Nucleoside diphosphate kinase (Q603C1; by sequence model)
- Methylorubrum extorquens (strain CM4 / NCIMB 13688) (Methylobacterium extorquens): ndk, Nucleoside diphosphate kinase (B7KYC5; by sequence model)
- Methylorubrum extorquens (strain PA1) (Methylobacterium extorquens): ndk, Nucleoside diphosphate kinase (A9W4A4; by sequence model)
- Methylorubrum populi (strain ATCC BAA-705 / NCIMB 13946 / BJ001) (Methylobacterium populi): ndk, Nucleoside diphosphate kinase (B1ZKE5; by sequence model)
- Microcystis aeruginosa (strain NIES-843 / IAM M-2473): ndk, Nucleoside diphosphate kinase (B0JHT4; by sequence model)
- Moorella thermoacetica (strain ATCC 39073 / JCM 9320): ndk, Nucleoside diphosphate kinase (Q2RM94; by sequence model)
- Mycobacterium avium (strain 104): ndk, Nucleoside diphosphate kinase (A0QDG6; by sequence model)
- Mycobacterium bovis (strain ATCC BAA-935 / AF2122/97): ndk, Nucleoside diphosphate kinase (P84283; by sequence model)
- Mycobacterium bovis (strain BCG / Pasteur 1173P2): ndk, Nucleoside diphosphate kinase (A1KLE1; by sequence model)
- Mycobacterium bovis (strain BCG / Tokyo 172 / ATCC 35737 / TMC 1019): ndk, Nucleoside diphosphate kinase (C1AER2; by sequence model)
- Mycobacterium leprae (strain Br4923): ndk, Nucleoside diphosphate kinase (B8ZRN7; by sequence model)
- Mycobacterium leprae (strain TN): ndk, Nucleoside diphosphate kinase (Q9CBZ0; by sequence model)
- Mycobacterium marinum (strain ATCC BAA-535 / M): ndk, Nucleoside diphosphate kinase (B2HMG5; by sequence model)
- Mycobacterium sp. (strain MCS): ndk, Nucleoside diphosphate kinase (Q1B625; by sequence model)
- Mycobacterium tuberculosis (strain ATCC 25177 / H37Ra): ndk, Nucleoside diphosphate kinase (A5U5E1; by sequence model)
- Mycobacterium tuberculosis (strain ATCC 25618 / H37Rv): ndkA, Nucleoside diphosphate kinase (P9WJH7; by sequence model)
- Mycobacterium tuberculosis (strain CDC 1551 / Oshkosh): ndkA, Nucleoside diphosphate kinase (P9WJH6; by sequence model)
- Mycobacterium ulcerans (strain Agy99): ndk, Nucleoside diphosphate kinase (A0PU19; by sequence model)
- Mycobacteroides abscessus (strain ATCC 19977 / DSM 44196 / CCUG 20993 / CIP 104536 / JCM 13569 / NCTC 13031 / TMC 1543 / L948) (Mycobacterium abscessus): ndk, Nucleoside diphosphate kinase (B1MMX9; by sequence model)
- Mycolicibacterium gilvum (strain PYR-GCK) (Mycobacterium gilvum (strain PYR-GCK)): ndk, Nucleoside diphosphate kinase (A4T2J0; by sequence model)
- Mycolicibacterium paratuberculosis (strain ATCC BAA-968 / K-10) (Mycobacterium paratuberculosis): ndk, Nucleoside diphosphate kinase (Q73XP1; by sequence model)
- Mycolicibacterium vanbaalenii (strain DSM 7251 / JCM 13017 / BCRC 16820 / KCTC 9966 / NRRL B-24157 / PYR-1) (Mycobacterium vanbaalenii): ndk, Nucleoside diphosphate kinase (A1TC25; by sequence model)
- Myxococcus xanthus: ndk, Nucleoside diphosphate kinase (P15266; by sequence model)
- Myxococcus xanthus (strain DK1622): ndk, Nucleoside diphosphate kinase (Q1D6I7; by sequence model)
- Natronomonas pharaonis (strain ATCC 35678 / DSM 2160 / CIP 103997 / JCM 8858 / NBRC 14720 / NCIMB 2260 / Gabara) (Halobacterium pharaonis): ndk, Nucleoside diphosphate kinase (Q3IPM6; by sequence model)
- Neisseria gonorrhoeae (strain NCCP11945): ndk, Nucleoside diphosphate kinase (B4RMG0; by sequence model)
- Neisseria meningitidis serogroup A / serotype 4A (strain DSM 15465 / Z2491): ndk, Nucleoside diphosphate kinase (P65532; by sequence model)
- Neisseria meningitidis serogroup B (strain ATCC BAA-335 / MC58): ndk, Nucleoside diphosphate kinase (P65533; by sequence model)
- Neisseria meningitidis serogroup C / serotype 2a (strain ATCC 700532 / DSM 15464 / FAM18): ndk, Nucleoside diphosphate kinase (A1KUD5; by sequence model)
- Neurospora crassa (strain ATCC 24698 / 74-OR23-1A / CBS 708.71 / DSM 1257 / FGSC 987): ndk-1, Nucleoside diphosphate kinase (Q9UUY8)
- Nicotiana tabacum (Common tobacco): Nucleoside diphosphate kinase 1 (Q56E62; curator inference); NDPK2, Nucleoside diphosphate kinase 2, chloroplastic (Q852S5; curator inference)
- Nitratidesulfovibrio vulgaris (strain ATCC 29579 / DSM 644 / CCUG 34227 / NCIMB 8303 / VKM B-1760 / Hildenborough) (Desulfovibrio vulgaris): ndk, Nucleoside diphosphate kinase (Q729L7; by sequence model)
- Nitratidesulfovibrio vulgaris (strain DP4) (Desulfovibrio vulgaris): ndk, Nucleoside diphosphate kinase (A1VBY0; by sequence model)
- Nitratidesulfovibrio vulgaris (strain DSM 19637 / Miyazaki F) (Desulfovibrio vulgaris): ndk, Nucleoside diphosphate kinase (B8DNF4; by sequence model)
- Nitratiruptor sp. (strain SB155-2): ndk, Nucleoside diphosphate kinase (A6Q200; by sequence model)
- Nitrobacter hamburgensis (strain DSM 10229 / NCIMB 13809 / X14): ndk, Nucleoside diphosphate kinase (Q1QLH8; by sequence model)
- Nitrobacter winogradskyi (strain ATCC 25391 / DSM 10237 / CIP 104748 / NCIMB 11846 / Nb-255): ndk, Nucleoside diphosphate kinase (Q3SS79; by sequence model)
- Nitrosococcus oceani (strain ATCC 19707 / BCRC 17464 / JCM 30415 / NCIMB 11848 / C-107): ndk, Nucleoside diphosphate kinase (Q3JCN5; by sequence model)
- Nitrosomonas europaea (strain ATCC 19718 / CIP 103999 / KCTC 2705 / NBRC 14298): ndk, Nucleoside diphosphate kinase (Q82XV5; by sequence model)
- Nitrosomonas eutropha (strain DSM 101675 / C91 / Nm57): ndk, Nucleoside diphosphate kinase (Q0AE38; by sequence model)
- Nitrosospira multiformis (strain ATCC 25196 / NCIMB 11849 / C 71): ndk, Nucleoside diphosphate kinase (Q2Y6F2; by sequence model)
- Nocardia farcinica (strain IFM 10152): ndk, Nucleoside diphosphate kinase (Q5Z045; by sequence model)
- Nocardioides sp. (strain ATCC BAA-499 / JS614): ndk, Nucleoside diphosphate kinase (A1SMD1; by sequence model)
- Nostoc punctiforme (strain ATCC 29133 / PCC 73102): ndk, Nucleoside diphosphate kinase (B2IX22; by sequence model)
- Nostoc sp. (strain PCC 7120 / SAG 25.82 / UTEX 2576): ndk, Nucleoside diphosphate kinase (Q8YRP2; by sequence model)
- Novosphingobium aromaticivorans (strain ATCC 700278 / DSM 12444 / CCUG 56034 / CIP 105152 / NBRC 16084 / F199): ndk, Nucleoside diphosphate kinase (Q2G9Y4; by sequence model)
- Oceanobacillus iheyensis (strain DSM 14371 / CIP 107618 / JCM 11309 / KCTC 3954 / HTE831): ndk, Nucleoside diphosphate kinase (Q8EQB4; by sequence model)
- Oleidesulfovibrio alaskensis (strain ATCC BAA-1058 / DSM 17464 / G20) (Desulfovibrio alaskensis): ndk, Nucleoside diphosphate kinase (Q312A8; by sequence model)
- Orientia tsutsugamushi (strain Boryong) (Rickettsia tsutsugamushi): ndk, Nucleoside diphosphate kinase (A5CF69; by sequence model)
- Orientia tsutsugamushi (strain Ikeda) (Rickettsia tsutsugamushi): ndk, Nucleoside diphosphate kinase (B3CVG2; by sequence model)
- Oryctolagus cuniculus (Rabbit): AK1, Adenylate kinase isoenzyme 1 (P00569; by similarity)
- Oryza sativa subsp. indica (Rice): NDKR, Nucleoside diphosphate kinase 1 (A6N0M9)
- Oryza sativa subsp. japonica (Rice): NDKR, Nucleoside diphosphate kinase 1 (Q07661)
- Parabacteroides distasonis (strain ATCC 8503 / DSM 20701 / CIP 104284 / JCM 5825 / NCTC 11152): ndk, Nucleoside diphosphate kinase (A6LCB6; by sequence model)
- Paraburkholderia phymatum (strain DSM 17167 / CIP 108236 / LMG 21445 / STM815) (Burkholderia phymatum): ndk, Nucleoside diphosphate kinase (B2JIV4; by sequence model)
- Paraburkholderia phytofirmans (strain DSM 17436 / LMG 22146 / PsJN) (Burkholderia phytofirmans): ndk, Nucleoside diphosphate kinase (B2SXT3; by sequence model)
- Paraburkholderia xenovorans (strain LB400): ndk, Nucleoside diphosphate kinase (Q13X25; by sequence model)
- Paracidovorax citrulli (strain AAC00-1) (Acidovorax citrulli): ndk, Nucleoside diphosphate kinase (A1TM23; by sequence model)
- Paracoccus denitrificans (strain Pd 1222): ndk, Nucleoside diphosphate kinase (A1B2U9; by sequence model)
- Parafrankia sp. (strain EAN1pec): ndk, Nucleoside diphosphate kinase (A8L1W8; by sequence model)
- Parasynechococcus marenigrum (strain WH8102): ndk, Nucleoside diphosphate kinase (Q7U3S1; by sequence model)
- Parvibaculum lavamentivorans (strain DS-1 / DSM 13023 / NCIMB 13966): ndk, Nucleoside diphosphate kinase (A7HYF4; by sequence model)
- Pasteurella multocida (strain Pm70): ndk, Nucleoside diphosphate kinase (Q9CM17; by sequence model)
- Pectobacterium atrosepticum (strain SCRI 1043 / ATCC BAA-672) (Erwinia carotovora subsp. atroseptica): ndk, Nucleoside diphosphate kinase (Q6D272; by sequence model)
- Pectobacterium carotovorum subsp. carotovorum (strain PC1): ndk, Nucleoside diphosphate kinase (C6DBH8; by sequence model)
- Pelobacter propionicus (strain DSM 2379 / NBRC 103807 / OttBd1): ndk, Nucleoside diphosphate kinase (A1AU17; by sequence model)
- Pelodictyon phaeoclathratiforme (strain DSM 5477 / BU-1): ndk, Nucleoside diphosphate kinase (B4SC92; by sequence model)
- Pelotomaculum thermopropionicum (strain DSM 13744 / JCM 10971 / SI): ndk, Nucleoside diphosphate kinase (A5D5U8; by sequence model)
- Persephonella marina (strain DSM 14350 / EX-H1): ndk, Nucleoside diphosphate kinase (C0QS47; by sequence model)
- Phenylobacterium zucineum (strain HLK1): ndk, Nucleoside diphosphate kinase (B4RCP4; by sequence model)
- Photobacterium profundum (strain SS9): ndk, Nucleoside diphosphate kinase (Q6LU53; by sequence model)
- Photorhabdus laumondii subsp. laumondii (strain DSM 15139 / CIP 105565 / TT01) (Photorhabdus luminescens subsp. laumondii): ndk, Nucleoside diphosphate kinase (Q7N710; by sequence model)
- Picosynechococcus sp. (strain ATCC 27264 / PCC 7002 / PR-6) (Agmenellum quadruplicatum): ndk, Nucleoside diphosphate kinase (B1XIE7; by sequence model)
- Picrophilus torridus (strain ATCC 700027 / DSM 9790 / JCM 10055 / NBRC 100828 / KAW 2/3): ndk, Nucleoside diphosphate kinase (Q6KZI4; by sequence model)
- Pisum sativum (Garden pea) (Lathyrus oleraceus): NDPK1, Nucleoside diphosphate kinase 1 (P47922); NDPK2, Nucleoside diphosphate kinase 2, chloroplastic (P47923)
- Polaromonas naphthalenivorans (strain CJ2): ndk, Nucleoside diphosphate kinase (A1VNF0; by sequence model)
- Polaromonas sp. (strain JS666 / ATCC BAA-500): ndk, Nucleoside diphosphate kinase (Q12AB4; by sequence model)
- Polynucleobacter asymbioticus (strain DSM 18221 / CIP 109841 / QLW-P1DMWA-1) (Polynucleobacter necessarius subsp. asymbioticus): ndk, Nucleoside diphosphate kinase (A4SYE3; by sequence model)
- Polynucleobacter necessarius subsp. necessarius (strain STIR1): ndk, Nucleoside diphosphate kinase (B1XU72; by sequence model)
- Pongo abelii (Sumatran orangutan) (Pongo pygmaeus abelii): AK4, Adenylate kinase 4, mitochondrial (Q5R421; by similarity); NME1, Nucleoside diphosphate kinase A (Q5RC56; physiological direction left-to-right; by similarity); NME2, Nucleoside diphosphate kinase B (Q5RFH3; physiological direction left-to-right; by similarity)
- Prochlorococcus marinus (strain AS9601): ndk, Nucleoside diphosphate kinase (A2BNH4; by sequence model)
- Prochlorococcus marinus (strain MIT 9211): ndk, Nucleoside diphosphate kinase (A9B9E7; by sequence model)
- Prochlorococcus marinus (strain MIT 9215): ndk, Nucleoside diphosphate kinase (A8G244; by sequence model)
